# Ripk1
Organism: Mus musculus
Protein name: Receptor-interacting serine/threonine-protein kinase 1

Ligands in cell-cell communication lists:
Cd14 (Monocyte differentiation antigen CD14): listed by LIANA mouse consensus
Lta (Lymphotoxin-alpha): listed by LIANA mouse consensus
Tnfsf10 (Tumor necrosis factor ligand superfamily member 10): listed by LIANA mouse consensus